CPD-13198 (cpd23771) in ModelSEED biochemistry

Synonyms: an exposed unphosphorylated, unbranched malto-oligosaccharide tail on amylopectin

MetaCyc CPD-13198

Formed in:
- H2O + 6-Phosphogluco-Amylopectins <=> Phosphate + CPD-13198 (rxn22737, EC 3.1.3.-)
- H2O + 6-Phosphoglc-3-Phosphoglc-Amylopectins <=> Phosphate + CPD-13198 (rxn22738, EC 3.1.3.-)
Consumed in:
- H2O + CPD-13198 <=> Maltose + Amylopectin (rxn22739, EC 3.2.1.-)
- H2O + CPD-13198 <=> Maltose + Branched-Unphos-Amylopectin-Tails (rxn22741, EC 3.2.1.-)